Regulon: srb6 regulon
Species: Schizosaccharomyces pombe
Database: Gene Ontology annotations (PomBase)
Regulator gene: SPAC29A4.07, mediator complex subunit Med22

Activated targets (1):
- mcs6 (SPBC19F8.07), transcription factor TFIIH associated cyclin-dependent protein kinase Mcs6: target of transcription coactivator activity, direct assay, during or as part of positive regulation of transcription initiation by RNA polymerase II, PMID 10625684
